Regulon: mini-ykkC regulon
Species: Pseudomonas stutzeri A1501
Database: RegPrecise 3
Biological process: Multidrug resistance
Regulator family: RF01068
Regulog: mini-ykkC - Pseudomonadaceae
Regulator type: RNA regulatory element
Size: 1 genes in 1 operons
Method: comparative genomics reconstruction; positions are relative to the first gene's start codon

Regulated operons:
Operon ykkC3
  Element: CGCCGCGGGACGACC... at 16 (score 31.9)
  ykkC3 (PST_3492): Quaternary ammonium compound-resistance protein sugE
